MNXR175649: phosphatidylcholine 1-acylhydrolase

Reaction: Lecithin + H2O = 2-Acylglycero-Phosphocholines + Fatty-Acids
Not balanced or not checked.
Compounds:
- Lecithin (MNXM1107699; seedM:cpd11624), C10H18NO8P*2, charge 0, SMILES [*]C(=O)OCC(COP(=O)([O-])OCC[N+](C)(C)C)OC([*])=O
- H2O (WATER; mnx:WATER), H2O, charge 0, SMILES [H]O[H]
- 2-Acylglycero-Phosphocholines (MNXM478419; seedM:cpd21856), C9H19NO7P*, charge 0, SMILES [*]C(=O)O[C@H](CO)COP(=O)([O-])OCC[N+](C)(C)C
- Fatty-Acids (MNXM728578; seedM:cpd27058), CHO2*, charge 0, SMILES [*]C(=O)O[H]
EC numbers: 3.1.1.32 (phospholipase A1)

The same reaction in each source database:
- ModelSEED rxn20584 (phosphatidylcholine 1-acylhydrolase; PHOSPHOLIPASE-A1-RXN.c; phospholipase A1): H2O + Lecithin = H+ + 2-Acylglycero-Phosphocholines + Fatty-Acids
- ModelSEED rxn20586 (phosphatidylcholine 1-acylhydrolase; PHOSPHOLIPASE-A1-RXN.d; phospholipase A1): H2O + Lecithin = H+ + 2-Acylglycero-Phosphocholines + Fatty-Acids
- ModelSEED rxn20587 (phosphatidylcholine 1-acylhydrolase; PHOSPHOLIPASE-A1-RXN.v; phospholipase A1): H2O + Lecithin = H+ + 2-Acylglycero-Phosphocholines + Fatty-Acids
